Edaradd (MGI:MGI:1931001)
Organism: Mus musculus
Type: Gene Ontology causal activity model

Annotated activities:
- Edaradd acts causally upstream of or within trachea gland development (results in development of trachea gland) [mutant phenotype: PMID 15973734]
- Edaradd acts causally upstream of or within hair follicle development (results in development of hair) [genetic interaction: PMID 544312]
- Edaradd acts causally upstream of or within odontogenesis of dentin-containing tooth [mutant phenotype: PMID 14699584]